Curated chemical-gene interactions, Comparative Toxicogenomics Database
Organism: Rattus norvegicus

Effects on cell and tissue processes:
- [Cisplatin affects amino acid metabolic process] which results in decreased abundance of the compound, in Serum (PMID 39182635)
- [Ethanol affects amino acid metabolic process] which results in increased abundance of the compound, in Serum (PMID 38341112)
- [Indomethacin affects amino acid metabolic process] which results in decreased abundance of the compound, in Urine (PMID 36868495)
- wuji wan formula inhibits the reaction [[Ethanol affects amino acid metabolic process] which results in increased abundance of the compound], in Serum (PMID 38341112)
- [7-nitroindazole results in increased negative regulation of nitric-oxide synthase activity] which results in decreased chemical synthesis of the compound, in Brain, Subcellular Fractions (PMID 15075382)

Compound: Citrulline (MeSH D002956)
